MNXR119037: lipoyl synthase

Reaction: 2 5'-deoxyadenosine + 2 an oxidized [2Fe-2S] ferredoxin + a [BCAA dehydrogenase E2 protein] N6-lipoyl-L-lysine + 2 L-methionine + 2 an unsulfurated [sulfur carrier] = 2 S-adenosyl-L-methionine + a [2-oxoglutarate-dehydrogenase E2 protein] N6-octanoyl-L-lysine + 2 a sulfurated [sulfur carrier] + 2 a reduced [2Fe-2S] ferredoxin
Not balanced or not checked.
Compounds:
- 5'-deoxyadenosine (MNXM1103313; chebi:17319), C10H13N5O3, charge 0, SMILES C[C@H]1O[C@@H](N2C=NC3=C2N=CN=C3N)[C@H](O)[C@@H]1O
- an oxidized [2Fe-2S] ferredoxin (MNXM20146; metacycM:Oxidized-2Fe-2S-Ferredoxins), Fe2S2*8, charge 2, SMILES [*][*][Fe+3]1([*][*])[S-2][Fe+3]([*][*])([*][*])[S-2]1
- a [BCAA dehydrogenase E2 protein] N6-lipoyl-L-lysine (MNXM727567; metacycM:BCAA-dehydrogenase-lipoyl), C15H26N2O2S2*2, charge 0, SMILES [*]CC(=O)[C@H](CCCCNC(=O)CCCC[C@H]1CCSS1)N[*]
- L-methionine (MNXM738804; chebi:57844), C5H11NO2S, charge 0, SMILES CSCC[C@H]([NH3+])C(=O)[O-]
- an unsulfurated [sulfur carrier] (MNXM96151; metacycM:Unsulfurated-Sulfur-Acceptors), H4*, charge 0, SMILES [H][*]([H])([H])[H]
- S-adenosyl-L-methionine (MNXM1363767; chebi:59789), C15H23N6O5S, charge 1, SMILES C[S+](CC[C@H]([NH3+])C(=O)[O-])C[C@H]1O[C@@H](N2C=NC3=C2N=CN=C3N)[C@H](O)[C@@H]1O
- a [2-oxoglutarate-dehydrogenase E2 protein] N6-octanoyl-L-lysine (MNXM147922; metacycM:a-2-oxoglutarate-dehydrogenase-E2-protei), C15H28N2O2*2, charge 0, SMILES [*]CC(=O)[C@H](CCCCNC(=O)CCCCCCC)N[*]
- a sulfurated [sulfur carrier] (MNXM162398; metacycM:Sulfurated-Sulfur-Acceptors), H4S*, charge 0, SMILES [H]S[*]([H])([H])[H]
- a reduced [2Fe-2S] ferredoxin (MNXM21524; metacycM:Reduced-2Fe-2S-Ferredoxins), Fe2S2*8, charge 1, SMILES [*][*][Fe+2]1([*][*])[S-2][Fe+3]([*][*])([*][*])[S-2]1
EC numbers: 2.8.1.8 (lipoyl synthase)

The same reaction in each source database:
- MetaCyc RXN-14959: 2 S-adenosyl-L-methionine + a [2-oxoglutarate-dehydrogenase E2 protein] N6-octanoyl-L-lysine + 2 a sulfurated [sulfur carrier] + 2 a reduced [2Fe-2S] ferredoxin => a [2-oxoglutarate dehydrogenase E2 protein] N6-lipoyl-L-lysine + 2 L-methionine + 2 5'-deoxyadenosine + 2 an unsulfurated [sulfur carrier] + 2 an oxidized [2Fe-2S] ferredoxin
